MNXR175142: xenobiotic-transporting ATPase

Reaction: 3A-Deolivosylpremithramycin B [side 1] + H(+) [side 2] + ADP [side 2] + phosphate [side 2] = 3A-Deolivosylpremithramycin B [side 2] + ATP [side 2] + H2O [side 2]
Mass and charge balanced. Transport between compartments.
EC numbers: 3.6.3.44 (Transferred entry: 7.6.2.2)

The same reaction in each source database:
- ModelSEED rxn18840 (xenobiotic-transporting ATPase; 3.6.3.44-RXN.ce.metaexp.CPD-14351_CPD-14351; ATP phosphohydrolase (steroid-exporting); ATP phosphohydrolase (xenobiotic-exporting); MDR protein; P-glycoprotein; PDR protein; multidrug-resistance protein; pleiotropic-drug-resistance protein; steroid-transporting ATPase): H2O [inside] + ATP [inside] + 3A-Deolivosylpremithramycin B [inside] = ADP [inside] + Phosphate [inside] + H+ [inside] + 3A-Deolivosylpremithramycin B [outside]
